Vax2os (MGI:MGI:3583301)
Organism: Mus musculus
Type: Gene Ontology causal activity model

Annotated activities:
- Vax2os has no recorded molecular function [no data found: GO_REF:0000015]
- Vax2os acts causally upstream of or within regulation of cell cycle (occurs in neuroblast (sensu Vertebrata); occurs in retina) [mutant phenotype: PMID 22128341]
- Vax2os acts causally upstream of or within camera-type eye photoreceptor cell differentiation [mutant phenotype: PMID 22128341]
Other statements:
- Vax2os has no recorded location [no data found: GO_REF:0000015]